MNXR183513: reaction in the MetaNetX namespace

Reaction: 15 malonyl-CoA (MNXM1106093) + 4-aminobenzoyl-CoA (MNXM12579) + 28 NADPH (MNXM738702) = 15 CO2 (MNXM13) + candicinolide (MNXM147445) + 28 NADP(+) (MNXM5) + 20 CoA (MNXM727276) + 16 H2O (WATER)
Not balanced or not checked.

The same reaction in each source database:
- ModelSEED rxn40496: 28 NADPH + 47 H+ + 15 Malonyl-CoA + PABA -CoA = 16 H2O + 28 NADP + 20 CoA + 15 CO2 + candicinolide
